aspartic protease 1
KEGG ortholog K28653
Symbol: ASP1
EC: 3.4.23.-
